# Mesothelial cells
Organism: Homo sapiens
Source: PanglaoDB, cell type

Members (57):
- ACKR3, ADGRD1, ANO1, AR, BCL3, C2, CALB2, CDH1, CDON, COBLL1, CRLS1, DES, DPP4, DUSP5, EFEMP1, FBXO33, FGF1, FLNC, FMO2, FMOD, FRAS1, FZD1, GBP2, GSTA3, GSTT1, HAS2, IL17RE, KCNAB1, KRT5, KRT6A, KRT7, LGALS7B, LOX, LRRN4, ME1, ME2, MEDAG, MIR22HG, MMP23B, MSLN, MUC16, NPR1, OSR1, PCSK6, PKHD1L1, PTGS2, Q8CG16, Q9Z2F2, RARRES2, RASL11A
- RND1, RSPO1, ST3GAL1, SULF1, THBD, TWSG1, WT1